Organism: Fusarium aff. graminearum CBS 104.09
Core enzymes: TC (Tri5)

Genes, in cluster order
- Tri8 (ANO39672.1): esterase Tri8
- Tri3 (ANO39669.1): acetyltransferase Tri3
- Tri4 (ANO39671.1): cytochrome P450 monooxygenase Tri4
- Tri6 (ANO39676.1): transcription factor Tri6
- Tri5 (ANO39674.1): terpene synthase Tri5
- Tri10 (ANO39673.1): transcription factor Tri10
- Tri9 (ANO39677.1): hypothetical protein Tri9
- Tri11 (ANO39670.1): cytochrome P450 monooxygenase Tri11
- Tri12 (ANO39668.1): major facilitator superfamily transporter Tri12
- Tri14 (ANO39675.1): hypothetical protein Tri14

References: PMID 30103473, doi:10.3390/toxins10080325

The cluster makes trichothecene (FunBGCs FBGC00105).